Organism: Bacillus halodurans C-125
Source: RegPrecise 3
Regulator type: RNA regulatory element
Size: 1 genes in 1 operons
Method: comparative genomics reconstruction; positions are relative to the first gene's start codon

Regulated operons:
- alaS. Element: GTAATACGTTGATGG... at -295 (score 82.8). Genes: alaS (BH1267): Alanyl-tRNA synthetase (EC 6.1.1.7).

Regulon: T-box(Ala) regulon
Biological process: Amino acid metabolism
Effector: Ala-tRNA
Regulator family: RF00230
Regulog: T-box(Ala) - Bacillales
